Hydroquinones
Homo sapiens, Comparative Toxicogenomics Database, MeSH D006873

Interactions in context:
- NFE2L2 protein results in decreased susceptibility to Hydroquinones (PMID 20932822)
